MNXR155119: Phosphatidate cytidyly transferase(C16:0,C16:0)

Reaction: CDP diacylglycerol(plasmodium,C16:0,C16:0) (MNXM1092672) + diphosphate (MNXM11) = Phosphatidic acid(plasmodium,C16:0,C16:0) (MNXM1093595) + CTP (MNXM1103718)
Not balanced or not checked.
Compounds:
- CDP diacylglycerol(plasmodium,C16:0,C16:0) (MNXM1092672; biggM:cdpdag_pf_16_0_16_0)
- diphosphate (MNXM11; chebi:33019), HO7P2, charge -3, SMILES [H]OP(=O)([O-])OP(=O)([O-])[O-]
- Phosphatidic acid(plasmodium,C16:0,C16:0) (MNXM1093595; biggM:pa_pf_16_0_16_0)
- CTP (MNXM1103718; chebi:37563), C9H12N3O14P3, charge -4, SMILES NC1=NC(=O)N([C@@H]2O[C@H](COP(=O)([O-])OP(=O)([O-])OP(=O)([O-])[O-])[C@@H](O)[C@H]2O)C=C1

The same reaction in each source database:
- BiGG CDS_16_0_16_1 (Phosphatidate cytidyly transferase(C16:0,C16:0)): Diphosphate + CDP diacylglycerol(plasmodium,C16:0,C16:0) = CTP C9H12N3O14P3 + H+ + Phosphatidic acid(plasmodium,C16:0,C16:0)
